Organism: Homo sapiens

Regulation collected from pathway and interaction resources:
NRBP1 (Nuclear receptor-binding protein) acts on [this gene product] [HINT, HPRD, IntAct, PhosphoPoint, SPIKE; PMID 32707033, 33961781, 35271311, 16189514, 21516116, 25416956, 31515488, 16713569]
Signalling regulators without a cited paper, each activates [this gene product]: CDK5, PRKCD, STK17A, WEE1 [PhosphoNetworks, Wang]
Signalling regulators without a cited paper, each acts on [this gene product]: OXSR1 [PhosphoPoint]
ZNF263 (Zinc finger protein 263) regulates transcription of [this gene product] [ENCODE-proximal, HOCOMOCO, JASPAR, PAZAR, DoRothEA confidence C; PMID 19887448]
Binding partners, no direction known: ABLIM1 [HPRD, SPIKE; PMID 16189514, 16713569]; AIFM1 [HPRD, Lit-BM-17, SPIKE; PMID 16713569]; APIP [HINT, IntAct; PMID 33961781, 25416956]; CCDC33 [HPRD, SPIKE; PMID 16189514, 17145710]; CCDC42 [HPRD, SPIKE; PMID 16189514]; CCNK [HPRD, SPIKE; PMID 16189514, 16713569]; CDC23 [HPRD, HuRI, IntAct, SPIKE; PMID 16189514, 32296183, 16713569]; CDK5R1 [HPRD, SPIKE; PMID 16189514, 16713569]; CKS2 [HPRD, SPIKE; PMID 16189514, 16713569]; FRMD6 [HPRD, SPIKE; PMID 16189514, 16713569]; FXR2 [HPRD, SPIKE; PMID 16189514, 16713569]; GORASP2 [HPRD, SPIKE; PMID 16189514, 16713569]; KEAP1 [HINT, IntAct, Lit-BM-17; PMID 19615732, 33961781, 21988832, 23382044, 26186194]; LNX1 [HPRD, SPIKE; PMID 16189514, 16713569]; MAD2L1 [HINT, HPRD, IntAct, SPIKE; PMID 33961781, 16189514, 25416956, 16713569]; MTHFS [HPRD, SPIKE; PMID 16189514, 16713569]; NIF3L1 [HPRD, SPIKE; PMID 16189514, 16713569]; NOC4L [HPRD, SPIKE; PMID 16189514, 17145710]; NRBP2 [HINT, IntAct; PMID 32707033, 33961781, 25416956]; PCBP1 [HPRD, Lit-BM-17, SPIKE; PMID 16713569]; PIH1D1 [HPRD, IntAct, SPIKE; PMID 16189514, 25416956, 17145710]; PIN1 [HPRD, HuRI, IntAct, SPIKE; PMID 16189514, 25416956, 32296183, 16713569]; POLR1C [HuRI, IntAct; PMID 25416956, 32296183]; PRNP [HPRD, Lit-BM-17, SPIKE; PMID 16713569]; PRNP [HPRD, Lit-BM-17, SPIKE; PMID 16713569]; PSMA1 [HPRD, SPIKE; PMID 16189514, 16713569]; RACK1 [HPRD, SPIKE; PMID 16189514, 16713569]; SACS [HPRD, SPIKE; PMID 16713569]; SAT1 [HPRD, SPIKE; PMID 16189514, 16713569]; SMAD3 [InnateDB, Lit-BM-17; PMID 21988832]
Binding partners, no direction known: SYT17 [HPRD, SPIKE; PMID 16189514, 17145710]; TEX11 [HPRD, SPIKE; PMID 16189514, 16713569]; TSC22D1 [HINT, HPRD; PMID 10488076, 33961781]; UBLCP1 [HPRD, SPIKE; PMID 16189514, 17145710]; ZBTB24 [HuRI, IntAct; PMID 25416956, 32296183]; ZMYND10 [HPRD, InnateDB, IntAct, SPIKE; PMID 16189514, 25416956, 16713569]; ZNF580 [HPRD, SPIKE; PMID 16189514, 16713569]

Intercellular roles and location: intracellular

Target: TSC22D4
Identifier: Q9Y3Q8
Protein name: TSC22 domain family protein 4